ganglioside, GD1a
Mus musculus, Comparative Toxicogenomics Database, MeSH C021298

Interactions in context:
- ganglioside, GD1a analog inhibits the reaction [[lipopolysaccharide, E. coli O26-B6 results in increased activity of NOS2 protein] which results in increased secretion of Nitrites] (PMID 31202640)
- ganglioside, GD1a inhibits the reaction [[lipopolysaccharide, E. coli O26-B6 results in increased activity of NOS2 protein] which results in increased secretion of Nitrites] (PMID 31202640)
